Target: STKLD1
Organism: Homo sapiens
Identifier: Q8NE28
Protein name: Serine/threonine kinase-like domain-containing protein STKLD1

Regulation collected from pathway and interaction resources:
- AR (Androgen receptor) regulates transcription of STKLD1 [HTRIdb; PMID 20610535]
- FOXP3 (Forkhead box protein P3) regulates transcription of STKLD1 [HTRIdb; PMID 20554955]

Intercellular roles and location: intracellular, receptor